Curated chemical-gene interactions, Comparative Toxicogenomics Database (part 7 of 19)
Organism: Rattus norvegicus

- [the compound Chloride results in increased abundance of the compound] which results in increased expression of KEAP1 mRNA (PMID 32781062, 37819390)
- [the compound Chloride results in increased abundance of the compound] which results in increased expression of KEAP1 protein (PMID 36718047)
- dendropanoxide inhibits the reaction [[the compound Chloride results in increased abundance of the compound] which results in increased expression of KEAP1 protein] (PMID 36718047)
- NFE2L2 protein affects the reaction [[the compound Chloride results in increased abundance of the compound] which results in decreased expression of KEAP1 protein] (PMID 34695510)
- Silymarin inhibits the reaction [[the compound Chloride results in increased abundance of the compound] which results in increased expression of KEAP1 protein] (PMID 36718047)
- wogonin inhibits the reaction [[the compound Chloride results in increased abundance of the compound] which results in increased expression of KEAP1 mRNA] (PMID 32781062)
- [the compound Chloride results in increased abundance of the compound] which results in decreased expression of KHDRBS3 mRNA (PMID 39012411)
- [the compound Chloride results in increased abundance of the compound] which results in increased expression of KHK mRNA (PMID 39012411)
- [the compound Chloride results in increased abundance of the compound] which results in increased expression of KIF19 mRNA (PMID 39012411)
- [the compound Chloride results in increased abundance of the compound] which results in decreased expression of KIF20A mRNA (PMID 39012411)
- [the compound Chloride results in increased abundance of the compound] which results in decreased expression of KIFAP3 mRNA (PMID 39012411)
- [the compound Chloride results in increased abundance of the compound] which results in increased expression of KLF14 mRNA (PMID 39012411)
- [the compound Chloride results in increased abundance of the compound] which results in decreased expression of KLHDC1 mRNA (PMID 39012411)
- [the compound Chloride results in increased abundance of the compound] which results in increased expression of KLHDC4 mRNA (PMID 39012411)
- [the compound Chloride results in increased abundance of the compound] which results in decreased expression of KLHL7 mRNA (PMID 39012411)
- [the compound Chloride results in increased abundance of the compound] which results in increased expression of KLK1C10 mRNA (PMID 39012411)
- [the compound Chloride results in increased abundance of the compound] which results in increased expression of KLRE1 mRNA (PMID 39012411)
- [the compound Chloride results in increased abundance of the compound] which results in decreased expression of KRT23 mRNA (PMID 39012411)
- KRT8 protein results in decreased susceptibility to the compound (PMID 17332340)
- [the compound Chloride results in increased abundance of the compound] which results in decreased expression of LAMB2 mRNA (PMID 39012411)
- [the compound Chloride results in increased abundance of the compound] which results in increased expression of LAMC3 mRNA (PMID 39012411)
- brusatol inhibits the reaction [[the compound Chloride results in increased abundance of the compound] which results in decreased expression of LAMP1 protein] (PMID 34695510)
- [the compound Chloride results in increased abundance of the compound] which results in decreased expression of LAMP1 protein (PMID 34695510)
- NFE2L2 protein inhibits the reaction [[the compound Chloride results in increased abundance of the compound] which results in decreased expression of LAMP1 protein] (PMID 34695510)
- brusatol inhibits the reaction [[the compound Chloride results in increased abundance of the compound] which results in decreased expression of LAMP2 protein] (PMID 34695510)
- [the compound Chloride results in increased abundance of the compound] which results in decreased expression of LAMP2 protein (PMID 34695510)
- NFE2L2 protein inhibits the reaction [[the compound Chloride results in increased abundance of the compound] which results in decreased expression of LAMP2 protein] (PMID 34695510)
- [the compound Chloride results in increased abundance of the compound] which results in increased expression of LARP1B mRNA (PMID 39012411)
- [the compound Chloride results in increased abundance of the compound] which results in increased expression of LCAT mRNA (PMID 39012411)
- myricetin inhibits the reaction [[Streptozocin co-treated with the compound] results in decreased activity of LCAT protein] (PMID 25240712)
- [Quercetin co-treated with alpha-Tocopherol] inhibits the reaction [the compound results in decreased activity of LCAT protein] (PMID 21535577)
- [Streptozocin co-treated with the compound] results in decreased activity of LCAT protein (PMID 25240712)
- [the compound Chloride results in increased abundance of the compound] which results in increased expression of LCN2 mRNA (PMID 37244046)
- [the compound Chloride results in increased abundance of the compound] which results in increased expression of LCN2 protein (PMID 37244046)
- Calcium Carbonate promotes the reaction [Cholecalciferol inhibits the reaction [[the compound Chloride results in increased abundance of the compound] which results in increased expression of LCN2 mRNA]] (PMID 37244046)
- Calcium Carbonate promotes the reaction [Cholecalciferol inhibits the reaction [[the compound Chloride results in increased abundance of the compound] which results in increased expression of LCN2 protein]] (PMID 37244046)
- Cholecalciferol inhibits the reaction [[the compound Chloride results in increased abundance of the compound] which results in increased expression of LCN2 mRNA] (PMID 37244046)
- Cholecalciferol inhibits the reaction [[the compound Chloride results in increased abundance of the compound] which results in increased expression of LCN2 protein] (PMID 37244046)
- Deferoxamine inhibits the reaction [the compound results in increased expression of LCN2 protein] (PMID 39025289)
- ferrostatin-1 inhibits the reaction [the compound results in increased expression of LCN2 protein] (PMID 39025289)
- icariin inhibits the reaction [the compound results in increased expression of LCN2 protein] (PMID 39197519)
- pinostrobin inhibits the reaction [the compound results in increased expression of LCN2 protein] (PMID 37342552)
- zinc protoporphyrin inhibits the reaction [the compound results in increased expression of LCN2 protein] (PMID 39025289)
- [cadmium acetate results in increased abundance of the compound] which results in decreased expression of LDHA protein (PMID 33404196)
- puerarin inhibits the reaction [[cadmium acetate results in increased abundance of the compound] which results in decreased expression of LDHA protein] (PMID 33404196)
- [the compound Chloride results in increased abundance of the compound] which results in increased expression of LEP protein (PMID 38712533)
- [the compound Chloride results in increased abundance of the compound] which results in decreased expression of LEPROTL1 mRNA (PMID 39012411)
- [the compound Chloride results in increased abundance of the compound] which results in decreased expression of LGALS1 mRNA (PMID 39012411)
- [the compound Chloride results in increased abundance of the compound] which results in decreased expression of LGALSL mRNA (PMID 39012411)
- [the compound Chloride results in increased abundance of the compound] which results in decreased expression of LGR4 mRNA (PMID 35772369)
- [the compound Chloride results in increased abundance of the compound] which results in decreased secretion of LHB protein (PMID 31654709)
- [the compound Chloride results in increased abundance of the compound] which results in increased expression of LHB protein (PMID 32781062, 33280922)
- diallyl disulfide inhibits the reaction [the compound results in decreased expression of LHB protein] (PMID 39536426)
- Lithium inhibits the reaction [the compound results in decreased expression of LHB protein] (PMID 20455018)
- Pectins inhibits the reaction [the compound results in increased expression of LHB protein] (PMID 23193971)
- wogonin inhibits the reaction [[the compound Chloride results in increased abundance of the compound] which results in increased expression of LHB protein] (PMID 32781062)
- [the compound Chloride results in increased abundance of the compound] which results in decreased expression of LHCGR mRNA (PMID 29527696)
- royal jelly inhibits the reaction [[the compound Chloride results in increased abundance of the compound] which results in decreased expression of LHCGR mRNA] (PMID 29527696)
- [the compound Chloride results in increased abundance of the compound] which results in decreased expression of LMO2 mRNA (PMID 39012411)
- [the compound Chloride results in increased abundance of the compound] which results in increased expression of LMOD2 mRNA (PMID 39012411)
- [the compound Chloride results in increased abundance of the compound] which results in increased expression of LMTK2 mRNA (PMID 39012411)
- [the compound Chloride results in increased abundance of the compound] which results in decreased expression of LOX mRNA (PMID 39012411)
- [the compound Chloride results in increased abundance of the compound] which results in decreased expression of LOXL1 mRNA (PMID 39012411)
- [the compound Chloride results in increased abundance of the compound] which results in decreased expression of LOXL2 mRNA (PMID 39012411)
- [the compound Chloride results in increased abundance of the compound] which results in increased expression of LPAR1 mRNA (PMID 39012411)
- the compound promotes the reaction [Palmitic Acid results in decreased expression of LPL protein] (PMID 39142430)
- myricetin inhibits the reaction [[Streptozocin co-treated with the compound] results in decreased activity of LPL protein] (PMID 25240712)
- [Streptozocin co-treated with the compound] results in decreased activity of LPL protein (PMID 25240712)
- [the compound Chloride results in increased abundance of the compound] which results in increased expression of LPP mRNA (PMID 39012411)
- [the compound Chloride results in increased abundance of the compound] which results in decreased expression of LRP12 mRNA (PMID 39012411)
- [the compound Chloride results in increased abundance of the compound] which results in decreased expression of LRP6 mRNA (PMID 39012411)
- [the compound Chloride results in increased abundance of the compound] which results in decreased expression of LRRC1 mRNA (PMID 39012411)
- [the compound Chloride results in increased abundance of the compound] which results in increased expression of LRRC10 mRNA (PMID 39012411)
- [the compound Chloride results in increased abundance of the compound] which results in decreased expression of LRRC2 mRNA (PMID 39012411)
- [the compound Chloride results in increased abundance of the compound] which results in decreased expression of LRRC4B mRNA (PMID 39012411)
- [the compound Chloride results in increased abundance of the compound] which results in increased expression of LRRC71 mRNA (PMID 39012411)
- [the compound Chloride results in increased abundance of the compound] which results in decreased expression of LRRC8C mRNA (PMID 39012411)
- [the compound Chloride results in increased abundance of the compound] which results in increased expression of LRRC8E mRNA (PMID 39012411)
- Acetylcysteine inhibits the reaction [the compound results in increased expression of LRRK2 mRNA] (PMID 34816377)
- [the compound Chloride results in increased abundance of the compound] which results in increased expression of LRRN3 mRNA (PMID 39012411)
- [the compound Chloride results in increased abundance of the compound] which results in increased expression of LTF mRNA (PMID 39012411)
- [the compound Chloride results in increased abundance of the compound] which results in increased expression of LXN mRNA (PMID 39012411)
- [the compound Chloride results in increased abundance of the compound] which results in increased expression of LY6G6C mRNA (PMID 39012411)
- [the compound Chloride results in increased abundance of the compound] which results in increased expression of LY6G6D mRNA (PMID 39012411)
- [the compound Chloride results in increased abundance of the compound] which results in decreased expression of LY9 mRNA (PMID 39012411)
- [the compound Chloride results in increased abundance of the compound] which results in increased expression of LYZL4 mRNA (PMID 39012411)
- [the compound Chloride results in increased abundance of the compound] which results in increased expression of MAEL mRNA (PMID 39012411)
- [the compound Chloride results in increased abundance of the compound] which results in increased expression of MAFF mRNA (PMID 39012411)
- [the compound Chloride results in increased abundance of the compound] which results in decreased expression of MAGT1 mRNA (PMID 39012411)
- carvacrol inhibits the reaction [the compound results in increased expression of MAO protein] (PMID 35316447)
- [the compound Chloride results in increased abundance of the compound] which results in increased expression of and results in increased lipidation of MAP1LC3B protein (PMID 30933759)
- [the compound Chloride results in increased abundance of the compound] which results in increased expression of MAP1LC3B protein (PMID 27872163)
- the compound results in increased expression of and results in increased lipidation of MAP1LC3B protein (PMID 32347499)
- Quercetin inhibits the reaction [the compound results in increased expression of and results in increased lipidation of MAP1LC3B protein] (PMID 32347499)
- [the compound Chloride results in increased abundance of the compound] which results in increased phosphorylation of MAP2K7 protein (PMID 34767868)
- gamma-glutamylcysteine inhibits the reaction [[the compound Chloride results in increased abundance of the compound] which results in increased phosphorylation of MAP2K7 protein] (PMID 34767868)
- MAP3K7 protein affects the reaction [the compound results in decreased expression of SQSTM1 protein] (PMID 32693121)
- MAP3K7 protein affects the reaction [the compound results in increased phosphorylation of ULK1 protein] (PMID 32693121)
- [the compound Chloride results in increased abundance of the compound] which results in increased expression of MAP6 mRNA (PMID 39012411)
- Acetylcysteine affects the reaction [the compound results in increased phosphorylation of MAPK1 protein] (PMID 23577223)
- [the compound Chloride results in increased abundance of the compound] which results in increased phosphorylation of MAPK1 protein (PMID 30794693, 34510229)
- [the compound Chloride results in increased abundance of the compound] which results in increased phosphorylation of MAPK14 protein (PMID 30794693)
- carvacrol inhibits the reaction [the compound results in increased expression of MAPK14 protein] (PMID 35316447)
- NCSTN promotes the reaction [[the compound Chloride results in increased abundance of the compound] which results in increased phosphorylation of MAPK14 protein] (PMID 30794693)
- N-(N-(3,5-difluorophenacetyl)alanyl)phenylglycine tert-butyl ester inhibits the reaction [[the compound Chloride results in increased abundance of the compound] which results in increased phosphorylation of MAPK14 protein] (PMID 30794693)
- Acetylcysteine affects the reaction [the compound results in increased phosphorylation of MAPK3 protein] (PMID 23577223)
- [the compound Chloride results in increased abundance of the compound] which results in increased phosphorylation of MAPK3 protein (PMID 30794693, 34510229)
- [the compound Chloride results in increased abundance of the compound] which results in decreased expression of MAPK8 mRNA (PMID 39012411)
- [the compound Chloride results in increased abundance of the compound] which results in increased phosphorylation of MAPK8 protein (PMID 30794693, 34510229, 34767868)
- the compound results in increased phosphorylation of and results in increased activity of MAPK8 protein (PMID 16568437)
- gamma-glutamylcysteine inhibits the reaction [[the compound Chloride results in increased abundance of the compound] which results in increased phosphorylation of MAPK8 protein] (PMID 34767868)
- MAPK8 protein affects the susceptibility to the compound (PMID 16516943)
- the compound results in increased phosphorylation of and results in increased activity of MAPK9 protein (PMID 16568437)
- MAPK9 protein affects the susceptibility to the compound (PMID 16516943)
- Berberine inhibits the reaction [[the compound co-treated with Aluminum co-treated with Fluorides] results in increased expression of MAPT mRNA] (PMID 29170048)
- [the compound Chloride results in increased abundance of the compound] which results in increased expression of and results in increased phosphorylation of MAPT protein (PMID 36868496)
- [the compound Chloride results in increased abundance of the compound] which results in increased expression of MAPT protein (PMID 34558789)
- [the compound co-treated with Aluminum co-treated with Fluorides] results in increased expression of MAPT mRNA (PMID 29170048)
- MIR34A mRNA affects the reaction [[the compound Chloride results in increased abundance of the compound] which results in increased expression of MAPT protein] (PMID 34558789)
- Paclitaxel inhibits the reaction [the compound results in increased phosphorylation of MAPT protein] (PMID 26582496)
- Triiodothyronine inhibits the reaction [[the compound Chloride results in increased abundance of the compound] which results in increased expression of and results in increased phosphorylation of MAPT protein] (PMID 36868496)
- [the compound Chloride results in increased abundance of the compound] which results in decreased expression of MAX mRNA (PMID 39012411)
- [the compound Chloride results in increased abundance of the compound] which results in decreased expression of MCAM mRNA (PMID 39012411)
- [the compound Chloride results in increased abundance of the compound] which results in decreased expression of MECOM mRNA (PMID 39012411)
- [the compound Chloride results in increased abundance of the compound] which results in increased expression of MED1 mRNA (PMID 39012411)
- [the compound Chloride results in increased abundance of the compound] which results in increased expression of MEFV mRNA (PMID 39012411)
- [the compound Chloride results in increased abundance of the compound] which results in decreased expression of MESDC1 mRNA (PMID 39012411)
- [the compound Chloride results in increased abundance of the compound] which results in decreased expression of MFHAS1 mRNA (PMID 39012411)
- alpha-Tocopherol inhibits the reaction [[cadmium nitrate results in increased abundance of the compound] which results in decreased expression of MFN1 mRNA] (PMID 31620823)
- [cadmium nitrate results in increased abundance of the compound] which results in decreased expression of MFN1 mRNA (PMID 31620823)
- Caffeine inhibits the reaction [the compound results in decreased expression of MFN1 mRNA] (PMID 33372294)
- [Selenium co-treated with retinol acetate co-treated with Ascorbic Acid co-treated with alpha-Tocopherol] inhibits the reaction [the compound results in decreased expression of MFN1 mRNA] (PMID 33372294)
- alpha-Tocopherol inhibits the reaction [[cadmium nitrate results in increased abundance of the compound] which results in decreased expression of MFN2 mRNA] (PMID 31620823)
- [cadmium nitrate results in increased abundance of the compound] which results in decreased expression of MFN2 mRNA (PMID 31620823)
- Caffeine inhibits the reaction [the compound results in decreased expression of MFN2 mRNA] (PMID 33372294)
- [Selenium co-treated with retinol acetate co-treated with Ascorbic Acid co-treated with alpha-Tocopherol] inhibits the reaction [the compound results in decreased expression of MFN2 mRNA] (PMID 33372294)
- [the compound Chloride results in increased abundance of the compound] which results in increased expression of MICAL1 mRNA (PMID 39012411)
- [the compound Chloride results in increased abundance of the compound] which results in increased expression of MICALCL mRNA (PMID 39012411)
- [the compound Chloride results in increased abundance of the compound] which results in increased expression of MIR1 mRNA (PMID 33652105)
- [the compound Chloride results in increased abundance of the compound] which results in increased expression of MIR101-2 mRNA (PMID 33652105)
- [the compound Chloride results in increased abundance of the compound] which results in increased expression of MIR105 mRNA (PMID 33652105)
- [the compound Chloride results in increased abundance of the compound] which results in decreased expression of MIR106B mRNA (PMID 33652105)
- [the compound Chloride results in increased abundance of the compound] which affects the expression of MIR10B mRNA (PMID 39119833)
- [the compound Chloride results in increased abundance of the compound] which results in increased expression of MIR10B mRNA (PMID 31654709, 32497815)
- [the compound Chloride results in increased abundance of the compound] which results in increased expression of MIR122 mRNA (PMID 33652105)
- [the compound Chloride results in increased abundance of the compound] which results in decreased expression of MIR1247 mRNA (PMID 33652105)
- [the compound Chloride results in increased abundance of the compound] which affects the expression of MIR125B1 mRNA (PMID 39119833)
- [the compound Chloride results in increased abundance of the compound] which results in increased expression of MIR126B mRNA (PMID 33652105)
- [the compound Chloride results in increased abundance of the compound] which results in increased expression of MIR132 mRNA (PMID 33652105)
- [the compound Chloride results in increased abundance of the compound] which results in increased expression of MIR133B mRNA (PMID 33652105)
- [the compound Chloride results in increased abundance of the compound] which results in increased expression of MIR140 mRNA (PMID 33652105)
- [the compound Chloride results in increased abundance of the compound] which results in decreased expression of MIR146A mRNA (PMID 31555879)
- [the compound Chloride results in increased abundance of the compound] which results in increased expression of MIR148A mRNA (PMID 32497815, 33652105)
- [the compound Chloride results in increased abundance of the compound] which results in increased expression of MIR151 mRNA (PMID 33652105)
- [the compound Chloride results in increased abundance of the compound] which results in increased expression of MIR152 mRNA (PMID 33652105)
- [the compound Chloride results in increased abundance of the compound] which affects the expression of MIR16-2 mRNA (PMID 33652105, 39119833)
- [the compound Chloride results in increased abundance of the compound] which affects the expression of MIR182 mRNA (PMID 39119833)
- [the compound Chloride results in increased abundance of the compound] which results in increased expression of MIR182 mRNA (PMID 33652105)
- [the compound Chloride results in increased abundance of the compound] which results in increased expression of MIR183 mRNA (PMID 33652105)
- [the compound Chloride results in increased abundance of the compound] which results in increased expression of MIR184 mRNA (PMID 33652105)
- [the compound Chloride results in increased abundance of the compound] which affects the expression of MIR185 mRNA (PMID 39119833)
- [the compound Chloride results in increased abundance of the compound] which results in increased expression of MIR187 mRNA (PMID 33652105)
- [the compound Chloride results in increased abundance of the compound] which results in increased expression of MIR18A mRNA (PMID 33652105)
- [the compound Chloride results in increased abundance of the compound] which results in increased expression of MIR193 mRNA (PMID 33652105)
- [the compound Chloride results in increased abundance of the compound] which affects the expression of MIR195 mRNA (PMID 39119833)
- [the compound Chloride results in increased abundance of the compound] which results in decreased expression of MIR195 mRNA (PMID 31555879)
- [the compound Chloride results in increased abundance of the compound] which results in increased expression of MIR196B mRNA (PMID 33652105)
- [the compound Chloride results in increased abundance of the compound] which results in increased expression of MIR19B2 mRNA (PMID 33652105)
- [the compound Chloride results in increased abundance of the compound] which results in increased expression of MIR203 mRNA (PMID 33652105)
- [the compound Chloride results in increased abundance of the compound] which results in increased expression of MIR208A mRNA (PMID 33652105)
- [the compound Chloride results in increased abundance of the compound] which affects the expression of MIR208B mRNA (PMID 39119833)
- [the compound Chloride results in increased abundance of the compound] which results in increased expression of MIR208B mRNA (PMID 33652105)
- [the compound Chloride results in increased abundance of the compound] which results in increased expression of MIR22 mRNA (PMID 32497815, 33652105)
- [the compound Chloride results in increased abundance of the compound] which results in increased expression of MIR223 mRNA (PMID 33652105)
- [the compound Chloride results in increased abundance of the compound] which affects the expression of MIR23A mRNA (PMID 39119833)
- [the compound Chloride results in increased abundance of the compound] which results in increased expression of MIR24-1 mRNA (PMID 33652105)
- [the compound Chloride results in increased abundance of the compound] which results in increased expression of MIR25 mRNA (PMID 32497815, 33652105)
- [the compound Chloride results in increased abundance of the compound] which results in increased expression of MIR27A mRNA (PMID 32497815, 33652105)
- [the compound Chloride results in increased abundance of the compound] which affects the expression of MIR27B mRNA (PMID 39119833)
- [the compound Chloride results in increased abundance of the compound] which results in increased expression of MIR27B mRNA (PMID 33652105)
- [the compound Chloride results in increased abundance of the compound] which results in increased expression of MIR290 mRNA (PMID 33652105)
- [the compound Chloride results in increased abundance of the compound] which results in increased expression of MIR292 mRNA (PMID 33652105)
- [the compound Chloride results in increased abundance of the compound] which results in increased expression of MIR29A mRNA (PMID 32497815, 33652105)
- [the compound Chloride results in increased abundance of the compound] which results in increased expression of MIR29B1 mRNA (PMID 33652105)
- [the compound Chloride results in increased abundance of the compound] which results in increased expression of MIR29C mRNA (PMID 33652105)
- [the compound Chloride results in increased abundance of the compound] which affects the expression of MIR3084A mRNA (PMID 39119833)
- [the compound Chloride results in increased abundance of the compound] which results in increased expression of MIR30A mRNA (PMID 33652105)
- [the compound Chloride results in increased abundance of the compound] which results in increased expression of MIR30E mRNA (PMID 33652105)
- [the compound Chloride results in increased abundance of the compound] which results in increased expression of MIR327 mRNA (PMID 33652105)
- [the compound Chloride results in increased abundance of the compound] which affects the expression of MIR328 mRNA (PMID 31654709, 39119833)
- [the compound Chloride results in increased abundance of the compound] which affects the expression of MIR328B mRNA (PMID 39119833)
- [the compound Chloride results in increased abundance of the compound] which results in increased expression of MIR336 mRNA (PMID 33652105)
- [the compound Chloride results in increased abundance of the compound] which results in increased expression of MIR34A mRNA (PMID 34558789)
- MIR34A mRNA affects the reaction [[the compound Chloride results in increased abundance of the compound] which results in decreased expression of MME protein] (PMID 34558789)
- MIR34A mRNA affects the reaction [[the compound Chloride results in increased abundance of the compound] which results in increased expression of NOX1 mRNA] (PMID 34558789)
- MIR34A mRNA affects the reaction [[the compound Chloride results in increased abundance of the compound] which results in increased expression of PTGS2 mRNA] (PMID 34558789)
- [the compound Chloride results in increased abundance of the compound] which results in increased expression of MIR3553 mRNA (PMID 33652105)
- [the compound Chloride results in increased abundance of the compound] which results in increased expression of MIR3557 mRNA (PMID 33652105)
- [the compound Chloride results in increased abundance of the compound] which affects the expression of MIR3558 mRNA (PMID 39119833)
- [the compound Chloride results in increased abundance of the compound] which results in increased expression of MIR3565 mRNA (PMID 33652105)
- [the compound Chloride results in increased abundance of the compound] which results in increased expression of MIR3573 mRNA (PMID 33652105)
- [the compound Chloride results in increased abundance of the compound] which results in increased expression of MIR3580 mRNA (PMID 33652105)

Compound: Cadmium (MeSH D002104)
